Pathway: malonyl-CoA biosynthesis
Organism: Cereibacter sphaeroides (strain ATCC 17025 / ATH 2.4.3) (Rhodobacter sphaeroides)

Class: Lipid metabolism

Sub-pathway: malonyl-CoA from acetyl-CoA
Step 1 of 1: Acetyl-coenzyme A carboxylase carboxyl transferase subunit alpha, gene accA (Rsph17025_2479), UniProt A4WVF3, EC 2.1.3.15
  N(6)-carboxybiotinyl-L-lysyl-[protein] + acetyl-CoA = N(6)-biotinyl-L-lysyl-[protein] + malonyl-CoA [RHEA:54728]
  Location: Cytoplasm
  Function: Component of the acetyl coenzyme A carboxylase (ACC) complex. First, biotin carboxylase catalyzes the carboxylation of biotin on its carrier protein (BCCP) and then the CO(2) group is transferred by the carboxyltransferase to acetyl-CoA to form malonyl-CoA.
  Evidence for the pathway: by sequence model
